Text mining of the figure suggests these Homo sapiens genes: PIK3CA, PIK3CB, PIK3CD, PIK3CG, PIK3R3, PIK3R4, PIK3R5, PIK3R6, PIK3R1, PIK3R2, XYLT2, SOS1, SOS2, GRB2, MAPK3, MAPK1, AKT1, AKT2, AKT3, NFKB1, RELA, RELB, REL, NFKB2, TAM, STIM1

Caption: TAM receptor activation results in cell proliferation and survival that are essential for normal neural development. Activation of the PI3K/Akt/NF-κB pathway leads to cell survival, while the activation of SOS/ growth factor receptor-bound protein (Grb2) / extracellular-signal-regulated kinase (ERK) pathway leads to cell proliferation. NF-κB: nuclear factor κ-light-chain-enhancer of activated B cells.
Paper: The Dual Role of TAM Receptors in Autoimmune Diseases and Cancer: An Overview. Martha Wium, et al. Cells. 2018 Oct;7(10):166. PMC6210017, F3
Pathway figure: TAM receptor activation results in cell proliferation and survival that are essential for normal neural development
